MNXR163669: reaction in the MetaNetX namespace

Reaction: 3beta-hydroxy-beta-cyclocitral (MNXM4177) = picrocrocin (MNXM732443)
Not balanced or not checked.
Compounds:
- 3beta-hydroxy-beta-cyclocitral (MNXM4177; chebi:53167), C10H16O2, charge 0, SMILES CC1=C(C=O)C(C)(C)C[C@H](O)C1
- picrocrocin (MNXM732443; chebi:53168), C16H26O7, charge 0, SMILES CC1=C(C=O)C(C)(C)C[C@H](O[C@@H]2O[C@H](CO)[C@@H](O)[C@H](O)[C@H]2O)C1

The same reaction in each source database:
- KEGG R12136: (3S)-3-Hydroxycyclocitral <=> Picrocrocin
